Organism: Homo sapiens
Category: Drug Action

## Compounds and other labels in the diagram
Linoleic acid

Pathway: Linoleic acid Drug Metabolism Action Pathway (PW146754)